GDP-L-galactose biosynthesis

Organism: Arabidopsis thaliana
Source: AraCyc PMN 17

Identifier: PWY-5115
Pathway class: GDP-sugar Biosynthesis
Linked pathways: GDP-β-L-galactose -> L-ascorbate biosynthesis I (plants, L-galactose pathway); GDP-α-D-mannose -> GDP-mannose biosynthesis
References: PMID 16413588, 12954627, 11752432, 16366586

Summary:
Supporting evidence for this pathway in Arabidopsis thaliana col: This pathway is on the list of Common Viridiplantae Pathways (CVP) generated for the COMET project, which includes pathways that are thought to be present in all or most Viridiplantae species including algae. All UPP pathways are automatically imported into databases regardless of Pathologic predictions. Summary from MetaCyc: GDP-β-L-galactose is a nucleotide-sugar that is used as biosynthetic precursor of L-galactosyl residues in polysaccharides and oligosaccharides in plants [PMID 15134748, 14991405]. The L-galactosyl residues of cell wall polysaccharides, as well as those of glycoproteins only represent relatively minor components of those compounds, which helps explain the relative scarcity of information available concerning their biosynthesis. Importantly, GDP-β-L-galactose is also used in L-ascorbate biosynthesis I (plants, L-galactose pathway) in plants. The key enzyme for the conversion of GDP-α-D-mannose to GDP-β-L-galactose is the bifunctional EC 5.1.3.18 (GME) which catalyzes the dual epimerization of GDP-α-D-mannose into both GDP-β-L-galactose and GDP-β-L-gulose [PMID 12954627, 16413588].

Steps:
1. GDP-α-D-mannose => GDP-β-L-galactose (EC 5.1.3.18; RXN-7772)
   no enzyme is linked to this step in the database

Genes (1): GME
